Dextrin (JP18/NF)
KEGG drug D00084

[Properties]
  Formula: (C12H20O10)n

[Efficacy]
  Pharmaceutic aid (suspending, tablet binder, tablet and capsule diluent, viscosity-increasing)

[Classification]
  Drugs listed in the Japanese Pharmacopoeia > Chemicals

[Comment]
  Same as: C00721

[Cross-references]
  CAS: 9004-53-9
  PubChem: 7847152
  NIKKAJI: J578.995H
